OptFlux repository model AraGEM: Glycosylphosphatidylinositol(GPI)-anchor biosynthesis
Organism: Arabidopsis thaliana
3 reactions and 22 genes.

1. phosphatidylinositolglycan synthase family protein, EC 2.4.1.198
   UDP-N-acetyl-D-glucosamine + 1-Phosphatidyl-D-myo-inositol → UDP + G00143  (cytosol)
   Genes: SETH2

2. mannosyltransferase family, EC 2.4.1.-
   Dolichyl phosphate D-mannose + G00145 → Dolichyl phosphate + G00146  (cytosol)
   Genes: CALS1 or AT1G11880 or AT1G14070 or FUT6 or EBS3 or EBS1 or FUT13 or AT1G78800 or FUT2 or CALS5 or FUT10 or FUT5 or LEW3 or AT2G44660 or GAUT9 or QUA1 or SQD2 or ALG10 or AT5G14850 or PNT1 or AT5G38460

3. mannosyltransferase, putative, EC 2.4.1.-
   Dolichyl phosphate D-mannose + G00148 → Dolichyl phosphate + G00149  (cytosol)
   Genes: CALS1 or AT1G11880 or AT1G14070 or FUT6 or EBS3 or EBS1 or FUT13 or AT1G78800 or FUT2 or CALS5 or FUT10 or FUT5 or LEW3 or AT2G44660 or GAUT9 or QUA1 or SQD2 or ALG10 or AT5G14850 or PNT1 or AT5G38460